bacteriochlorophyll e biosynthesis (MetaCyc pathway; reactions matched in BKMS-react)

- bacteriochlorophyllide d C-121-methyltransferase (EC 2.1.1.331): S-adenosyl-L-methionine + 8-ethyl-12-methyl-3-vinylbacteriochlorophyllide d = S-adenosyl-L-homocysteine + 8,12-diethyl-3-vinylbacteriochlorophyllide d
   note: natural substrates
   ids: MetaCyc RXN-17430; BRENDA BR51850
- bacteriochlorophyllide d C-82-methyltransferase (EC 2.1.1.332): S-adenosyl-L-methionine + 8,12-diethyl-3-vinylbacteriochlorophyllide d = S-adenosyl-L-homocysteine + 12-ethyl-8-propyl-3-vinylbacteriochlorophyllide d
   note: natural substrates
   ids: MetaCyc RXN-17431; BRENDA BR51851
- bacteriochlorophyllide d C-82-methyltransferase (EC 2.1.1.332): S-adenosyl-L-methionine + 12-ethyl-8-propyl-3-vinylbacteriochlorophyllide d = S-adenosyl-L-homocysteine + 12-ethyl-8-isobutyl-3-vinylbacteriochlorophyllide d
   note: natural substrates
   ids: MetaCyc RXN-17432; BRENDA BR51852
- bacteriochlorophyllide d C-20 methyltransferase (EC 2.1.1.333): S-adenosyl-L-methionine + (31R)-8-ethyl-12-methylbacteriochlorophyllide d = S-adenosyl-L-homocysteine + (31R)-8-ethyl-12-methylbacteriochlorophyllide c + H+
   note: natural substrates
   ids: MetaCyc RXN-17441
- bacteriochlorophyllide d C-20 methyltransferase (EC 2.1.1.333): S-adenosyl-L-methionine + (31R)-8,12-diethylbacteriochlorophyllide d = S-adenosyl-L-homocysteine + (31R)-8,12-diethylbacteriochlorophyllide c + H+
   note: natural substrates
   ids: MetaCyc RXN-17443
- bacteriochlorophyllide d C-20 methyltransferase (EC 2.1.1.333): S-adenosyl-L-methionine + 12-ethyl-8-propylbacteriochlorophyllide d = S-adenosyl-L-homocysteine + 12-ethyl-8-propylbacteriochlorophyllide c + H+
   note: natural substrates
   ids: MetaCyc RXN-17444
- bacteriochlorophyllide d C-20 methyltransferase (EC 2.1.1.333): S-adenosyl-L-methionine + 12-ethyl-8-isobutylbacteriochlorophyllide d = S-adenosyl-L-homocysteine + 12-ethyl-8-isobutylbacteriochlorophyllide c + H+
   note: natural substrates
   ids: MetaCyc RXN-17445
- no enzyme assigned: S-adenosyl-L-methionine + (31R)-8-ethyl-12-methylbacteriochlorophyllide c + H2O = (31R)-8-ethyl-71-12-methylbacteriochlorophyllide c + 5'-deoxyadenosine + L-methionine + H+
   note: natural substrates
   ids: MetaCyc RXN-17456
- no enzyme assigned: S-adenosyl-L-methionine + (31R)-8,12-diethylbacteriochlorophyllide c + H2O = (31R)-8,12-diethyl-71-hydroxybacteriochlorophyllide c + 5'-deoxyadenosine + L-methionine + H+
   note: natural substrates
   ids: MetaCyc RXN-17457
- no enzyme assigned: S-adenosyl-L-methionine + 12-ethyl-8-isobutylbacteriochlorophyllide c + H2O = 12-ethyl-71-hydroxy-8-isobutylbacteriochlorophyllide c + 5'-deoxyadenosine + L-methionine + H+
   note: natural substrates
   ids: MetaCyc RXN-17458
- no enzyme assigned: S-adenosyl-L-methionine + 12-ethyl-8-propylbacteriochlorophyllide c + H2O = 12-ethyl-71-hydroxy-8-propylbacteriochlorophyllide c + 5'-deoxyadenosine + L-methionine + H+
   note: natural substrates
   ids: MetaCyc RXN-17459
- no enzyme assigned: S-adenosyl-L-methionine + (31R)-8,12-diethyl-71-hydroxybacteriochlorophyllide c + H2O = (31R)-8,12-diethyl-71,71-dihydroxybacteriochlorophyllide c + 5'-deoxyadenosine + L-methionine + H+
   note: natural substrates
   ids: MetaCyc RXN-18414
- no enzyme assigned: S-adenosyl-L-methionine + 12-ethyl-71-hydroxy-8-isobutylbacteriochlorophyllide c + H2O = 12-ethyl-71,71-dihydroxy-8-isobutylbacteriochlorophyllide c + 5'-deoxyadenosine + L-methionine + H+
   note: natural substrates
   ids: MetaCyc RXN-18416
- no enzyme assigned: S-adenosyl-L-methionine + (31R)-8-ethyl-71-12-methylbacteriochlorophyllide c + H2O = (31R)-8-ethyl-71,71-dihydroxy-12-methylbacteriochlorophyllide c + 5'-deoxyadenosine + L-methionine + H+
   note: natural substrates
   ids: MetaCyc RXN-18418
- no enzyme assigned: S-adenosyl-L-methionine + 12-ethyl-71-hydroxy-8-propylbacteriochlorophyllide c + H2O = 12-ethyl-71,71-dihydroxy-8-propylbacteriochlorophyllide c + 5'-deoxyadenosine + L-methionine + H+
   note: natural substrates
   ids: MetaCyc RXN-18420
- 3,8-divinyl protochlorophyllide a 8-vinyl-reductase (NADPH) (EC 1.3.1.75) [Arabidopsis thaliana DVR]: divinyl chlorophyllide a + NADPH + H+ = monovinyl chlorophyllide a + NADP+
   note: natural substrates
   ids: KEGG R06272; MetaCyc RXN-5286; BRENDA BS426337
- 3,8-divinyl protochlorophyllide a 8-vinyl-reductase (NADPH) (EC 1.3.1.75) [Arabidopsis thaliana DVR]; 3,8-divinyl protochlorophyllide a 8-vinyl-reductase (ferredoxin) (EC 1.3.7.13); chlorophyllide a reductase (EC 1.3.7.15): 3,8-divinyl chlorophyllide a + reduced ferredoxin [iron-sulfur] cluster + H+ = chlorophyllide a + oxidized ferredoxin [iron-sulfur] cluster
   note: natural substrates, generic, protein
   ids: MetaCyc RXN-17491; BRENDA BS442182
- 3-vinyl bacteriochlorophyllide d 31-hydratase (EC 4.2.1.169): (31R)-8,12-diethylbacteriochlorophyllide d = 8,12-diethyl-3-vinylbacteriochlorophyllide d + H2O
   note: natural substrates
   ids: MetaCyc RXN-17435
- 3-vinyl bacteriochlorophyllide d 31-hydratase (EC 4.2.1.169): (31R)-8-ethyl-12-methylbacteriochlorophyllide d = 8-ethyl-12-methyl-3-vinylbacteriochlorophyllide d + H2O
   note: natural substrates
   ids: MetaCyc RXN-17436
-  (EC 2.5.1.bl): (31R)-8-ethyl-12-methylbacteriochlorophyllide e + (2E,6E)-farnesyl diphosphate + H+ = (31R)-8-ethyl-12-methylbacteriochlorophyll e + diphosphate
   note: natural substrates
   ids: MetaCyc RXN-17465
-  (EC 2.5.1.bl): (31R)-8,12-diethylbacteriochlorophyllide e + (2E,6E)-farnesyl diphosphate + H+ = (31R)-8,12-diethylbacteriochlorophyll e + diphosphate
   note: natural substrates
   ids: MetaCyc RXN-17466
-  (EC 2.5.1.bl): 12-ethyl-8-propylbacteriochlorophyllide e + (2E,6E)-farnesyl diphosphate + H+ = 12-ethyl-8-propylbacteriochlorophyll e + diphosphate
   note: natural substrates
   ids: MetaCyc RXN-17467
-  (EC 2.5.1.bl): 12-ethyl-8-isobutylbacteriochlorophyllide e + (2E,6E)-farnesyl diphosphate + H+ = 12-ethyl-8-isobutylbacteriochlorophyll e + diphosphate
   note: natural substrates
   ids: MetaCyc RXN-17468
- 3-vinyl bacteriochlorophyllide d 31-hydratase (EC 4.2.1.169): 12-Ethyl-8-propyl-3-vinylbacteriochlorophyllide d + H2O <=> 12-Ethyl-8-propylbacteriochlorophyllide d
   note: natural substrates
   ids: MetaCyc RXN-17434
- 3-vinyl bacteriochlorophyllide d 31-hydratase (EC 4.2.1.169): 12-Ethyl-8-isobutyl-3-vinylbacteriochlorophyllide d + H2O <=> 12-Ethyl-8-isobutylbacteriochlorophyllide d
   note: natural substrates
   ids: MetaCyc RXN-17433
- no enzyme assigned: (31R)-8,12-diethyl-71,71-dihydroxybacteriochlorophyllide c = (31R)-8,12-diethylbacteriochlorophyllide e + H2O
   note: natural substrates
   ids: MetaCyc RXN-17461
- no enzyme assigned: 12-ethyl-71,71-dihydroxy-8-isobutylbacteriochlorophyllide c = 12-ethyl-8-isobutylbacteriochlorophyllide e + H2O
   note: natural substrates
   ids: MetaCyc RXN-17463
- no enzyme assigned: (31R)-8-ethyl-71,71-dihydroxy-12-methylbacteriochlorophyllide c = (31R)-8-ethyl-12-methylbacteriochlorophyllide e + H2O
   note: natural substrates
   ids: MetaCyc RXN-17460
- no enzyme assigned: 12-ethyl-71,71-dihydroxy-8-propylbacteriochlorophyllide c = 12-ethyl-8-propylbacteriochlorophyllide e + H2O
   note: natural substrates
   ids: MetaCyc RXN-17462
- chlorophyllide a hydrolase (EC 3.1.1.100): chlorophyllide a + H2O = 8-ethyl-12-methyl-3-vinyl-bacteriochlorophyllide d + methanol + CO2
   note: natural substrates
   ids: KEGG R09061; MetaCyc RXN-17429; BRENDA BR51768
Gene names in square brackets are Swiss-Prot proteins with that EC number.